Reaction: testosterone + Reduced flavoprotein + O2 = Oxidized flavoprotein + 7alpha -hydroxytestosterone + H2O
Not balanced or not checked.
Compounds:
- testosterone (MNXM1363892; chebi:17347), C19H28O2, charge 0, SMILES C[C@]12CC[C@H]3[C@@H](CCC4=CC(=O)CC[C@@]43C)[C@@H]1CC[C@@H]2O
- Reduced flavoprotein (MNXM728241; seedM:cpd12238)
- O2 (MNXM735438; chebi:15379), O2, charge 0, SMILES O=O
- Oxidized flavoprotein (MNXM729105; seedM:cpd12264)
- 7alpha -hydroxytestosterone (MNXM739509; chebi:2295), C19H28O3, charge 0, SMILES C[C@]12CC[C@H]3[C@@H]([C@H](O)CC4=CC(=O)CC[C@@]43C)[C@@H]1CC[C@@H]2O
- H2O (WATER; mnx:WATER), H2O, charge 0, SMILES [H]O[H]

The same reaction in each source database:
- ModelSEED: O2 + Testosterone + Reduced flavoprotein = H2O + 7alpha-Hydroxytestosterone + Oxidized flavoprotein

Names: testosterone 7alpha-hydroxylase; R02503; unspecific monooxygenase
EC numbers: 1.14.14.1 (unspecific monooxygenase)
Source identifiers: ModelSEED rxn06176
MetaNetX MNXR147681
